Pathway figure: Triple jeopardy in ageing: COVID-19, co-morbidities and inflamm-ageing
Paper: Triple jeopardy in ageing: COVID-19, co-morbidities and inflamm-ageing. Irene Maeve Rea, et al. Ageing Res Rev. 2022 Jan;73:101494-101494. PMC8530779, F7
Automatic matches of the figure's words to Homo sapiens gene names (unchecked): ACE, MAVS, TLR3, MYD88, TLR7, IL1B, TRAF3, IRF7, IRF3, TNF

Caption: Schematic diagram of molecular cellular pathways potentially involved in the NF-κB and IFN-signalling pathways, in SARS-CoV-2 illness. (A) SARS-COV-2 virus enters the alveolar cell via ACE2 receptor with help of TMPSRR2 protease, moves to the endosome where viral single-stranded DNA signals through TLR 7 and 8, and double-stranded DNA through TLR 3, to activate the NF-kB pathway via NEMO. (B) SARS-CoV-2, DNA, triggers the RIG-1-like receptors that act through interferon response elements, and interferes with normal production of anti-viral IFNs. (C) Viral SARS-COV-2 and ROS acting through mitochondrial MVAS pathway, reduces mitochondrial function and production of anti-viral interferons, possibly by use of its structural proteins. (D) Senescent cells, the associated secretome (SASP) and RAGE-associated-glycated damage join an inflammatory pathway involving the NF-kB, IL-1α, TGF-β, IL-6, that contribute to the pro-inflammatory milieu. (E) Secondary bacterial infections, such as pneumococcus, PAMPs and DAMPs use TLR4 and various intracellular signalling pathways, that result in NF-κB activation and further augmentation and production of cytokines, chemokines and interferons. (F) Autophagy is slowed up, causing damaged material to accumulate and trigger inflamm-ageing pathways. (G) All different signalling pathways join a common downstream signalling pathway that results in phosphorylation of the cytosolic inhibitor IκBα, which triggers its proteasomal degradation, resulting in translocation of NF-κB into the nucleus, with the production of the SARS-COV-2-related pro-inflammatory cytokine cascade. (H) Research trials are investigating repurposed drugs to block the NEMO/NF-κB pathway and proteosome inhibitors to block the autophagy process. TLR4, Toll-Like Receptor, LPS, Lipopolysaccharide; NEMO, NF-kappa B Essential Modulator; RIG-1-like, retinoic acid-inducible gene-I-like receptors; PAMPs, Pathogen Associated Molecular Patterns; DAMPs, Danger Associated Molecular Patterns; NLRs, nucleotide-binding and oligomerization domain receptors; NLRP3, NLR family pyrin domain containing 3; SASP, Senescence-Associated-Secretory-Phenotype; RAGE, Receptor for Advanced Glycation Endproducts; ROS, reactive oxygen species; MAVS, mitochondrial anti-viral signalling protein; TMPRSS2, transmembrane serine protease; BTK, Bruton's tyrosine kinase; NSAID, nonsteroidal anti-inflammatory drugs.
